MNXR97264: Bile acid intracellular transport

Reaction: glycochenodeoxycholate [side 1] = glycochenodeoxycholate [side 2]
Mass and charge balanced. Transport between compartments.
Compounds:
- glycochenodeoxycholate (MNXM732862; chebi:36252), C26H42NO5, charge -1, SMILES C[C@H](CCC(=O)NCC(=O)[O-])[C@H]1CC[C@H]2[C@@H]3[C@H](O)C[C@@H]4C[C@H](O)CC[C@]4(C)[C@H]3CC[C@]12C

The same reaction in each source database:
- BiGG DGCHOLte (Bile acid intracellular transport): Chenodeoxyglycocholate [cytosol] = Chenodeoxyglycocholate [extracellular]
- BiGG DGCHOLtx (Bile acid intracellular transport): Chenodeoxyglycocholate [cytosol] = Chenodeoxyglycocholate [peroxisome]
- BiGG EX_dgchol_e (Chenodeoxyglycocholate exchange): Chenodeoxyglycocholate [model boundary] = Chenodeoxyglycocholate [extracellular]
- BiGG SK_dgchol_c (Sink for Glycochenodeoxycholate): Chenodeoxyglycocholate [model boundary] = Chenodeoxyglycocholate [cytosol]
- Rhea 71859: glycochenodeoxycholate(out) = glycochenodeoxycholate(in)
